MNXR160482: Transport of 1-Hexadecenoylglycerophosphoethanolamine (C16:1 Pe, Delta 9)

Reaction: H(+) (MNXM1) [side 1] + ADP (MNXM40333) [side 1] + 1-Hexadecenoylglycerophosphoethanolamine (C16:1 Pe, Delta 9) (MNXM744823) [side 2] + phosphate (MNXM9) [side 1] = ATP (MNXM3) [side 1] + 1-Hexadecenoylglycerophosphoethanolamine (C16:1 Pe, Delta 9) (MNXM744823) [side 1] + H2O (WATER) [side 1]
Mass and charge balanced. Transport between compartments.
Compounds:
- H(+) (MNXM1; mnx:PROTON), H, charge 1, SMILES [H+]
- ADP (MNXM40333; chebi:456216), C10H12N5O10P2, charge -3, SMILES NC1=NC=NC2=C1N=CN2[C@@H]1O[C@H](COP(=O)([O-])OP(=O)([O-])[O-])[C@@H](O)[C@H]1O
- 1-Hexadecenoylglycerophosphoethanolamine (C16:1 Pe, Delta 9) (MNXM744823; biggM:pe161_hs), C21H42NO7P, charge 0, SMILES CCCCCC/C=C/CCCCCCCC(=O)OCC(O)COP(=O)(O)OCCN
- phosphate (MNXM9; chebi:43474), HO4P, charge -2, SMILES [H]OP(=O)([O-])[O-]
- ATP (MNXM3; chebi:30616), C10H12N5O13P3, charge -4, SMILES NC1=NC=NC2=C1N=CN2[C@@H]1O[C@H](COP(=O)([O-])OP(=O)([O-])OP(=O)([O-])[O-])[C@@H](O)[C@H]1O
- H2O (WATER; mnx:WATER), H2O, charge 0, SMILES [H]O[H]

The same reaction in each source database:
- BiGG PE161_HSABCt (Transport of 1-Hexadecenoylglycerophosphoethanolamine (C16:1 Pe, Delta 9)): ADP C10H12N5O10P2 [cytosol] + H+ [cytosol] + Phosphate [cytosol] + 1-Hexadecenoylglycerophosphoethanolamine (C16:1 Pe, Delta 9) [extracellular] = ATP C10H12N5O13P3 [cytosol] + H2O H2O [cytosol] + 1-Hexadecenoylglycerophosphoethanolamine (C16:1 Pe, Delta 9) [cytosol]
